MNXR161553: Phospholipid: diacylglycerol acyltransferase (18:2(9Z,12Z)/20:5(5Z,8Z,11Z,14Z,17Z)/18:2(9Z,12Z))

Reaction: 1,2-Diacyl-sn-glycerol(18:2(9Z,12Z)/20:5(5Z,8Z,11Z,14Z,17Z)) + Phosphatidylcholine(18:1(9Z)/18:2(9Z,12Z)) = 1-18:1(9Z)-2-lysophosphatidylcholine + Triacylglycerol (18:2(9Z,12Z)/20:5(5Z,8Z,11Z,14Z,17Z)/18:2(9Z,12Z))
Not balanced or not checked.
Compounds:
- 1,2-Diacyl-sn-glycerol(18:2(9Z,12Z)/20:5(5Z,8Z,11Z,14Z,17Z)) (MNXM1091559; biggM:12dgr182n6205n3)
- Phosphatidylcholine(18:1(9Z)/18:2(9Z,12Z)) (MNXM1093766; biggM:pc1819Z182n6)
- 1-18:1(9Z)-2-lysophosphatidylcholine (MNXM1091652; biggM:1agpc181)
- Triacylglycerol (18:2(9Z,12Z)/20:5(5Z,8Z,11Z,14Z,17Z)/18:2(9Z,12Z)) (MNXM1094223; biggM:tag182n6205n3182n6)

The same reaction in each source database:
- BiGG PLDAGAT_LNA_EPA_LNA_PC_6_c (Phospholipid: diacylglycerol acyltransferase (18:2(9Z,12Z)/20:5(5Z,8Z,11Z,14Z,17Z)/18:2(9Z,12Z))): 1-18:1(9Z)-2-lysophosphatidylcholine + Triacylglycerol (18:2(9Z,12Z)/20:5(5Z,8Z,11Z,14Z,17Z)/18:2(9Z,12Z)) = Phosphatidylcholine(18:1(9Z)/18:2(9Z,12Z)) + 1,2-Diacyl-sn-glycerol(18:2(9Z,12Z)/20:5(5Z,8Z,11Z,14Z,17Z))
